Brain development enabled by klhl13 Drer
GO-CAM causal activity model. Organism: Danio rerio.

Activities:
1. activity of klhl13 [PMID 41159445]
   is causally upstream of or within brain development [PMID 41159445]
2. activity of klhl13 [PMID 41159445]
   is causally upstream of or within swimming behavior [PMID 41159445]

Gene products: klhl13